# Transcription initiation factor TFIID subunit 1 (gene TAF1, UniProt P21675, HMDBP08821); also called Cell cycle gene 1 protein, TAF(II)250, TAFII-250, TAFII250, TBP-associated factor 250 kDa, Transcription initiation factor TFIID 250 kDa subunit, p250

Organism: Homo sapiens
EC: 2.3.1.48, 2.7.11.1
Location: Nucleus
General function: Involved in DNA binding
Specific function: Largest component and core scaffold of the TFIID basal transcription factor complex. Contains novel N- and C-terminal Ser/Thr kinase domains which can autophosphorylate or transphosphorylate other transcription factors. Phosphorylates TP53 on 'Thr-55' which leads to MDM2-mediated degradation of TP53. Phosphorylates GTF2A1 and GTF2F1 on Ser residues. Possesses DNA- binding activity. Essential for progression of the G1 phase of the cell cycle
Domains: Bromodomain (PF00439), DUF3591 (PF12157), TBP-binding (PF09247)

## Associated metabolites
Magnesium

## Gene Ontology
Component: transcription factor tfiid complex; macromolecular complex; protein complex; transcription factor complex
Function: nucleic acid binding; dna binding; binding
Process: regulation of gene expression; transcription initiation; regulation of transcription; regulation of transcription, dna-dependent; regulation of metabolic process; regulation of biological process; macromolecular complex assembly; cellular component assembly; cellular component organization; cellular component organization or biogenesis; biological regulation; regulation of macromolecule metabolic process; protein complex assembly

## References
PMID 19690332, PMID 17344846, PMID 15960975, PMID 15053879, PMID 2038334, PMID 3169001, PMID 7680771, PMID 12928496, PMID 8450888, PMID 8625415, PMID 8647434, PMID 9660973, PMID 9858607, PMID 10759893, PMID 11278496, PMID 12093919, PMID 12842904, PMID 10827952, PMID 17273961